Equation: acrylate + NADH + H(+) = propanoate + NAD(+)
Left side:
- acrylate: CHEBI:37080; formula C3H3O2, charge -1; SMILES C=CC(=O)[O-]
- NADH [NADH(2−)]: CHEBI:57945; formula C21H27N7O14P2, charge -2; SMILES NC(=O)C1=CN([C@@H]2O[C@H](COP(=O)([O-])OP(=O)([O-])OC[C@H]3O[C@@H](n4cnc5c(N)ncnc54)[C@H](O)[C@@H]3O)[C@@H](O)[C@H]2O)C=CC1
- H(+) [hydron]: CHEBI:15378; formula H, charge 1; SMILES [H+]
Right side:
- propanoate [propionate]: CHEBI:17272; formula C3H5O2, charge -1; SMILES CCC(=O)[O-]
- NAD(+) [NAD(1−)]: CHEBI:57540; formula C21H26N7O14P2, charge -1; SMILES NC(=O)c1ccc[n+]([C@@H]2O[C@H](COP(=O)([O-])OP(=O)([O-])OC[C@H]3O[C@@H](n4cnc5c(N)ncnc54)[C@H](O)[C@@H]3O)[C@@H](O)[C@H]2O)c1
Reaction SMILES (left to right): C=CC(=O)[O-].NC(=O)C1=CN([C@@H]2O[C@H](COP(=O)([O-])OP(=O)([O-])OC[C@H]3O[C@@H](N4C=NC5=C4N=CN=C5N)[C@H](O)[C@@H]3O)[C@@H](O)[C@H]2O)C=CC1.[H+]>>CCC(=O)[O-].NC(=O)C1=CC=C[N+]([C@@H]2O[C@H](COP(=O)([O-])OP(=O)([O-])OC[C@H]3O[C@@H](N4C=NC5=C4N=CN=C5N)[C@H](O)[C@@H]3O)[C@@H](O)[C@H]2O)=C1
Status: approved, chemically balanced.

Enzymes curated in Swiss-Prot (1 proteins, 1 organisms):
- Vibrio harveyi (Beneckea harveyi): ard (P0DW92; physiological direction left-to-right; experimental; PMID:35612301)

Literature: PMID:35612301

Enzyme classification: EC 1.3.1.125, acrylate reductase
Cross-references: MetaCyc RXN-23703; KEGG R13136
Rhea entry RHEA:72699.
